yjcPQ
Bacillus subtilis 168, DBTBS 4.1

Genes
Genes Synonyms Direction Genome position Function COG ID
yjcP
+ 1266614..1267117

 
yjcQ
+ 1267129..1267413

 

Operon evidence: Northern blotting (0.8 kb transcript)
Reference: Serizawa M, et al. (2004)

Promoters

Binding factor Regulation Location Absolute position Binding seq.(cis-element) Experimental evidence
SigD Promoter ND 1266556..1266603 CAAATTGTTAATCGATAACTTTTCATTCCCGATATTAAAAATGGGAGT Serizawa M, et al. (2004): AR NB
Spo0A ND ND ND ND Molle V, et al. (2003): GS CH

Terminator

Terminator sequence Absolute position Position from stop codon Free energy [kcal/mol] Downstream of
TAAGAGCATCCTGCGGGGTGCTTTTTTTGTTCCCTG
     >>>>>>    <<<<<<
1267419..1267434
6..21
-9.1
yjcQ
